One subsystem of Curated model of A. baumannii ATCC 19606 (BioModels MODEL2406250008), a genome-scale metabolic model of Acinetobacter baumannii ATCC 19606 = CIP 70.34 = JCM 6841: 1 reaction and 2 genes.

- Acetyl-CoA + H2O + Oxaloacetate → CoA + Citrate in the cytoplasm. Acetyl-CoA:oxaloacetate C-acetyltransferase (thioester-hydrolysing) (EC 2.3.3.1), encoded by PROKKA_01880 or PROKKA_01030.

Subsystem: Citrate cycle (TCA cycle); rn00720 Carbon fixation pathways in prokaryotes; rn01100 Metabolic pathways; rn01110 Biosynthesis of secondary metabolites; rn01120 Microbial metabolism in diverse environments; rn01200 Carbon metabolism